HGS
Type: protein
Organism: Homo sapiens
Identifier: O14964
Protein name: Hepatocyte growth factor-regulated tyrosine kinase substrate

Targets:
HGS up-regulates SMAD2 (indirect). PMID 11094085
HGS is a component of ESCRT-0 complex (complex). PMID 19278655